Pathway figure: Endothelial activation, dysfunction and immunothrombosis in COVID-19
Paper: Cardiovascular disease and COVID-19: a consensus paper from the ESC Working Group on Coronary Pathophysiology & Microcirculation, ESC Working Group on Thrombosis and the Association for Acute CardioVascular Care (ACVC), in collaboration with the European Heart Rhythm Association (EHRA). Edina Cenko, et al. Cardiovasc Res. 2021 Sep 16 :cvab298. PMC8500019, F3
Candidate Homo sapiens genes, from OCR of the figure and alias matching: ACE2, TF, 100187907, TFPI

Caption: Mechanisms of endothelial activation/dysfunction and immunothrombosis in COVID-19. SARS-CoV-2 activates the endothelium, either directly by interacting with angiotensin-converting enzyme (ACE) 2 receptor or indirectly by triggering hyperinflammation. Inflammatory cytokines induce the activation of tissue factor (TF) and exocytosis of Weibel Palade bodies (WPB) from endothelial cells, enhancing expression of P-selectin and E-selectin which in turn recruits’ neutrophils and monocytes/macrophages. Monocytes/macrophages activate and deliver through their microvesicles, TF to the sites of SARS-CoV-2 exposure, initiating the TF pathway activation (or extrinsic pathway). Neutrophils release neutrophil extracellular traps (NETs), which capture SARS-CoV-2, promote thrombus formation activation of factor XII (contact or intrinsic pathway of coagulation cascade), and promote platelet recruitment by binding von Willebrand factor (vWF). The NETs propagate coagulation by inactivating endogens anticoagulants such as tissue factor pathway inhibitor (TFPI) and antithrombin III (ATII). Concomitantly, thrombomodulin is shed from endothelial cells, which further promotes a procoagulant and pro-inflammatory milieu. Spike (S) protein binding to ACE2 endothelial receptor reduce angiotensin (Ang) II conversion to Ang 1-7. Accumulation of Ang II leads to plasminogen-activator inhibitor-type 1 (PAI-1) production inhibiting fibrinolysis and thrombus dissolution. Figure created with BioRender.com. IL, interleukin; TNF-α, tumour necrosis factor alpha; TLR, toll-like receptors.
